Tetrahydrofolate interconversion in Salmonella enteritidis PT4 (strain P125109)

Class: One-carbon metabolism

Member: Bifunctional protein FolD, gene folD (SEN0523), UniProt B5QUV5, EC 1.5.1.5, 3.5.4.9
  (6R)-5,10-methylene-5,6,7,8-tetrahydrofolate + NADP(+) = (6R)-5,10-methenyltetrahydrofolate + NADPH [RHEA:22812]
  (6R)-5,10-methenyltetrahydrofolate + H2O = (6R)-10-formyltetrahydrofolate + H(+) [RHEA:23700]
  Evidence for the pathway: by sequence model
